pre-mRNA-splicing factor ISY1
KEGG ortholog K12870
Symbol: ISY1

## Pathways
  Spliceosome (map03040)

## Functional classification
  KEGG Orthology (KO) > Brite Hierarchies > Protein families: genetic information processing > Spliceosome
  Spliceosome > Complex B > Other components > Prp19-related factors
  Spliceosome > Complex C > Other components > Prp19-related factors

## Genes in model organisms
  Homo sapiens (human): ISY1-RAB43, ISY1
  Mus musculus (house mouse): Isy1
  Drosophila melanogaster (fruit fly): CG9667
  Caenorhabditis elegans (nematode): isy-1
  Saccharomyces cerevisiae (budding yeast): ISY1
  Arabidopsis thaliana (thale cress): AT3G18790
  Rattus norvegicus (rat): Isy1
  Danio rerio (zebrafish): isy1
  Schizosaccharomyces pombe (fission yeast): cwf12
  Oryza sativa japonica (Japanese rice): 4329902

## References
  Villa T and Guthrie C. The Isy1p component of the NineTeen complex interacts with the ATPase Prp16p to regulate the fidelity of pre-mRNA splicing. Genes Dev 19:1894-904 (2005) doi:10.1101/gad.1336305
  Chen CH et al. Identification and characterization of two novel components of the Prp19p-associated complex, Ntc30p and Ntc20p. J Biol Chem 276:488-94 (2001) doi:10.1074/jbc.M006958200
